Organism: Streptococcus pneumoniae (strain ATCC BAA-255 / R6)

Sub-pathway: L-methionine from L-homocysteine (MetE route)
Step 1 of 1: 5-methyltetrahydropteroyltriglutamate--homocysteine methyltransferase, gene metE (spr0514), UniProt Q8DQT2, EC 2.1.1.14
  5-methyltetrahydropteroyltri-L-glutamate + L-homocysteine = tetrahydropteroyltri-L-glutamate + L-methionine [RHEA:21196]
  Cofactors: Zn(2+)
  Evidence for the pathway: by sequence model

Sub-pathway: O-acetyl-L-homoserine from L-homoserine
Step 1 of 1: Homoserine O-acetyltransferase, gene metAA (spr1434), UniProt Q8DP05, EC 2.3.1.31
  L-homoserine + acetyl-CoA = O-acetyl-L-homoserine + CoA [RHEA:13701]
  Location: Cytoplasm
  Evidence for the pathway: by sequence model

Pathway: L-methionine biosynthesis via de novo pathway (amino-acid biosynthesis) in Streptococcus pneumoniae (strain ATCC BAA-255 / R6).
